Staphylococcus aureus N315 (BioModels MODEL2007150001): Galactose metabolism
Organism: Staphylococcus aureus
17 reactions and 20 genes.
The model assigns no subsystems; reactions are grouped by the KEGG pathway of their KEGG reaction, so a group may be only a fragment of its pathway.

1. ATP:alpha-D-glucose 6-phosphotransferase, EC 2.7.1.1, 2.7.1.2
   ATP + alpha-D-Glucose ⇌ ADP + alpha-D-Glucose 6-phosphate  (cytosol)
   Genes: SA1377

2. alpha-D-Glucose 1-phosphate 1,6-phosphomutase, EC 5.4.2.2, 5.4.2.5
   D-Glucose 1-phosphate ⇌ alpha-D-Glucose 6-phosphate  (cytosol)
   Genes: SA2279

3. Protein-N(pai)-phosphohistidine:sugar N(pai)-phosphotransferase, EC 2.7.1.207
   Protein N(pi)-phospho-L-histidine + Lactose ⇌ Protein histidine + Lactose 6'-phosphate  (cytosol)
   Genes: SA1992 or SA1993

4. Protein-N(pai)-phosphohistidine:sugar N(pai)-phosphotransferase, EC 2.7.1.200
   Galactitol + Protein N(pi)-phospho-L-histidine ⇌ Galactitol 1-phosphate + Protein histidine  (cytosol)
   Genes: SA0236 or SA0237

5. Lactose 6-phosphate 6-phosphogalactohydrolase, EC 3.2.1.85
   Lactose 6'-phosphate + H2O ⇌ beta-D-Glucose + D-Galactose 6-phosphate  (cytosol)
   Genes: SA1991

6. D-Galactose 6-phosphate ketol-isomerase, EC 5.3.1.26
   D-Galactose 6-phosphate ⇌ D-Tagatose 6-phosphate  (cytosol)
   Genes: SA1996 or SA1997

7. ATP:D-tagatose-6-phosphate 1-phosphotransferase, EC 2.7.1.11, 2.7.1.56, 2.7.1.144
   D-Tagatose 6-phosphate + ATP ⇌ D-Tagatose 1,6-bisphosphate + ADP  (cytosol)
   Genes: SA1521 or SA0654 or SA1995

8. CTP:D-Tagatose 6-phosphate 1-phosphotransferase, EC 2.7.1.11
   CTP + D-Tagatose 6-phosphate ⇌ CDP + D-Tagatose 1,6-bisphosphate  (cytosol)
   Genes: SA1521

9. UTP:D-Tagatose 6-phosphate 1-phosphotransferase, EC 2.7.1.11
   UTP + D-Tagatose 6-phosphate ⇌ UDP + D-Tagatose 1,6-bisphosphate  (cytosol)
   Genes: SA1521

10. ITP:D-Tagatose 6-phosphate 1-phosphotransferase, EC 2.7.1.11
   ITP + D-Tagatose 6-phosphate ⇌ IDP + D-Tagatose 1,6-bisphosphate  (cytosol)
   Genes: SA1521

11. D-Tagatose 1,6-bisphosphate triosephosphate lyase, EC 4.1.2.40
   D-Tagatose 1,6-bisphosphate ⇌ Glycerone phosphate + D-Glyceraldehyde 3-phosphate  (cytosol)
   Genes: SA1994

12. alpha-D-Glucoside glucohydrolase, EC 3.2.1.10, 3.2.1.20, 3.2.1.26, 3.2.1.48
   Sucrose + H2O ⇌ D-Fructose + D-Glucose  (cytosol)
   Genes: SA1338 or SA1846

13. alpha-D-Glucoside glucohydrolase, EC 3.2.1.22
   Melibiose + H2O ⇌ D-Galactose + D-Glucose  (cytosol)

14. Raffinose fructohydrolase, EC 3.2.1.26
   Raffinose + H2O ⇌ Melibiose + D-Fructose  (cytosol)
   Genes: SA1846

15. N-Acetyl-D-galactosamine 6-phosphate amidohydrolase, EC 3.5.1.25
   N-Acetyl-D-galactosamine 6-phosphate + H2O ⇌ D-Galactosamine 6-phosphate + Acetate  (cytosol)
   Genes: SA0656

16. UTP:alpha-D-glucose-1-phosphate uridylyltransferase, EC 2.7.7.9, 2.7.7.64
   UTP + D-Glucose 1-phosphate ⇌ Diphosphate + UDP-glucose  (cytosol)
   Genes: SA2288

17. UDPglucose 4-epimerase, EC 5.1.3.2
   UDP-glucose ⇌ UDP-alpha-D-galactose  (cytosol)
   Genes: SA0123 or SA0148 or SA0157